4'-hydroxychalcone
Rattus norvegicus, Comparative Toxicogenomics Database, MeSH C561448

4'-hydroxychalcone binds to protein:
- Afp (PMID 23013281)
